An enzyme

The enzyme described above: Transferred to 1.14.15.29
EC 1.14.13.141
Class: Oxidoreductases > Acting on paired donors, with incorporation or reduction of molecular oxygen > With NADH or NADPH as one donor, and incorporation of one atom of oxygen into the other donor

## Comment
- Transferred entry: cholest-4-en-3-one 26-monooxygenase [(25S)-3-oxocholest-4-en-26-oate forming]. Now EC 1.14.15.29, cholest-4-en-3-one 26-monooxygenase [(25S)-3-oxocholest-4-en-26-oate forming]..

## History
- EC 1.14.13.141 created 2012, modified 2016, deleted 2018
